One subsystem of Curated model of A. baumannii ATCC 19606 (BioModels MODEL2406250008), a genome-scale metabolic model of Acinetobacter baumannii ATCC 19606 = CIP 70.34 = JCM 6841: 1 reaction and 1 gene.

1. D-phosphoglycerate 2,3-phosphomutase, EC 5.4.2.11, 5.4.2.12
   3-Phospho-D-glycerate <-> 2-Phospho-D-glycerate  (cytoplasm)
   Genes: PROKKA_00892

Subsystem: Glycolysis / Gluconeogenesis; rn00260 Glycine, serine and threonine metabolism; rn00680 Methane metabolism; rn01100 Metabolic pathways; rn01110 Biosynthesis of secondary metabolites; rn01120 Microbial metabolism in diverse environments; rn01200 Carbon metabolism; rn01230 Biosynthesis of amino acids